An enzyme

This enzyme is Deleted entry.
EC 2.4.1.61
Class: Transferases > Glycosyltransferases > Hexosyltransferases

## Comment
  Deleted entry: UDP-glucuronate-estriol 16alpha-glucuronosyltransferase. Now included with EC 2.4.1.17, glucuronosyltransferase

## History
  EC 2.4.1.61 created 1972, deleted 1984
